5 reactions in ModelSEED biochemistry, ordered through shared intermediates.

1. dimethylallyl-diphosphate:brevianamide-F tert-dimethylallyl-C-2-transferase (rxn40250): DMAPP + Brevianamide F => PPi + Deoxybrevianamide E. EC 2.5.1.109
2. deoxybrevianamide E hydroxylase (rxn47145): O2 + H+ + NADH-P-OR-NOP + Deoxybrevianamide E <=> H2O + NAD-P-OR-NOP + 6-hydroxy-deoxybrevianamide E
3. unnamed reaction (rxn45390): DMAPP + 6-hydroxy-deoxybrevianamide E => PPi + notoamide S
4. unnamed reaction (rxn42609): notoamide S <=> 2 H+ + notoamide T
5. unnamed reaction (rxn42598): notoamide T <=> 2 H+ + (+)-stephacidin A

The MetaCyc pathway above is stephacidin A biosynthesis.
Classes: Alkaloid Biosynthesis; Nitrogen-Containing Secondary Compound Biosynthesis; Secondary Metabolite Biosynthesis